# Hdac6 (histone deacetylase 6)

Organism: Rattus norvegicus
Source: PhosphoSitePlus regulatory sites

Modified sites with a known effect (1):
- S21 phosphorylation: KSRHNPQsPLQDSSA | function: enzymatic activity, induced | PMID 20520769

Protein type: DEACETYLASE; Deacetylase; EC 3.5.1.98; Nuclear receptor co-regulator; Ubiquitin conjugating system
UniProt: A0A8I6GM68
